MNXR199756: reaction in the MetaNetX namespace

Reaction: 3-methyl-2-hydroxybutanoyl-[PCP1 domain within HctF NRPS] (MNXM1562623) + 2 a reduced ferredoxin [iron-sulfur] cluster (MNXM169) + 2 H(+) (MNXM1) + O2 (MNXM735438) = 2,3-dihydroxy-3-methylbutanoyl-[PCP1 domain within HctF NRPS] (MNXM1562628) + 2 an oxidized ferredoxin [iron-sulfur] cluster (MNXM178) + H2O (WATER)
Mass and charge balanced.
EC numbers: 1.14.15

The same reaction in each source database:
- MetaCyc RXN-23064: 3-methyl-2-hydroxybutanoyl-[PCP1 domain within HctF NRPS] + dioxygen + 2 a reduced ferredoxin [iron-sulfur] cluster + 2 H+ => 2,3-dihydroxy-3-methylbutanoyl-[PCP1 domain within HctF NRPS] + H2O + 2 an oxidized ferredoxin [iron-sulfur] cluster
